Flurbiprofen
Macaca mulatta, Comparative Toxicogenomics Database, MeSH D005480

Interactions in context:
- CYP2C93 protein results in increased hydrolysis of Flurbiprofen (PMID 21347438)
